Pattern diagram for the role of NCAPD3 in NSCLC cell proliferation and apoptosis
Knockdown of NCAPD3 inhibits the tumorigenesis of non-small cell lung cancer by regulation of the PI3K/Akt pathway. Fan Yang, et al. BMC Cancer. 2024;24(NA). PMC10986035, F5

Pattern diagram for the role of NCAPD3 in NSCLC cell proliferation and apoptosis. The regulation of the PI3K/AKT/FOXO4 pathway mediates the process of NCAPD3-modulated NSCLC cell proliferation and apoptosis

Text mining of the figure suggests these Homo sapiens genes: IGF1, NCAPD3, BAX, CDK4
